Relations of Homo sapiens RPL21P105 in Comparative Toxicogenomics Database, through Pathway Commons

RPL21P105 is affected by chloropicrin [PMID 26352163].